MNXR144435: (S)-mandelate dehydrogenase

Reaction: FMNH2 (MNXM1107623) + 2-oxobutanoate (MNXM159) + 2 H(+) (MNXM1) = 2-hydroxybutanoate (MNXM1363880) + FMN (MNXM1364147)
Mass and charge balanced.
Compounds:
- FMNH2 (MNXM1107623; chebi:57618), C17H21N4O9P, charge -2, SMILES CC1=C(C)C=C2C(=C1)NC1=C(NC(=O)NC1=O)N2C[C@H](O)[C@H](O)[C@H](O)COP(=O)([O-])[O-]
- 2-oxobutanoate (MNXM159; chebi:16763), C4H5O3, charge -1, SMILES CCC(=O)C(=O)[O-]
- H(+) (MNXM1; mnx:PROTON), H, charge 1, SMILES [H+]
- 2-hydroxybutanoate (MNXM1363880; chebi:64552), C4H7O3, charge -1, SMILES CCC(O)C(=O)[O-]
- FMN (MNXM1364147; chebi:17621), C17H21N4O9P, charge 0, SMILES CC1=C(C)C=C2C(=C1)N=C1C(=O)NC(=O)N=C1N2C[C@H](O)[C@H](O)[C@H](O)COP(=O)(O)O
EC numbers: 1.1.99.31 ((S)-mandelate dehydrogenase)

The same reaction in each source database:
- SABIO-RK 6619: Riboflavin-5-phosphate + 2-Hydroxybutyrate = 2-Oxobutyrate + Reduced FMN
